A biosynthetic gene cluster
Organism: Amycolatopsis keratiniphila NRRL B24117 (NCBI taxon 129921)
Biosynthetic class: saccharide; NRPS, Type I
Locus: MH428036.1, positions 1-71301. Evidence linking the locus to the compound: Correlation of genomic and metabolomic data; Homology-based prediction
Annotation: completeness complete, quality questionable.

Genes, in cluster order
- AYA22303.1: Ker4
- AYA22304.1: HxiR. predicted role: regulatory
- AYA22305.1: DahP
- AYA22306.1: DpgD. predicted role: biosynthetic, additional; domain order ECH
- AYA22307.1: DpgC. domain order ECH
- AYA22308.1: DpgB. domain order ECH
- AYA22309.1: DpgA. predicted role: biosynthetic; domains Chal_sti_synt_N, Chal_sti_synt_C
- AYA22310.1: KraD. predicted role: biosynthetic, additional; domains dTDP_sugar_isom
- AYA22311.1: KraC. predicted role: biosynthetic, additional; domains DegT_DnrJ_EryC1
- AYA22312.1: KraB. predicted role: biosynthetic, additional; domain order NAD_binding_4
- AYA22313.1: KraA
- AYA22314.1: Ker3. predicted role: transport
- AYA22315.1: Hmo
- AYA22316.1: HmaS
- AYA22317.1: OxyD. predicted role: biosynthetic, additional; domains p450
- AYA22318.1: KerE. predicted role: biosynthetic; domain order AMP-binding - PCP
- AYA22319.1: Kph. predicted role: biosynthetic, additional; domains PF00561, Abhydrolase_6
- AYA22320.1: HpgT. predicted role: biosynthetic, additional; domain order Aminotran_1_2
- AYA22321.1: GtfD
- AYA22322.1: Ker2. predicted role: biosynthetic, additional; domains PIG-L
- AYA22323.1: GtfC. predicted role: biosynthetic, additional; domains Glyco_transf_28
- AYA22324.1: KerM
- AYA22325.1: GtfB. predicted role: biosynthetic, additional; domains MGT
- AYA22326.1: GtfA. predicted role: biosynthetic, additional; domains Glyco_transf_28
- AYA22327.1: KhaI. predicted role: biosynthetic, additional; domains Trp_halogenase
- AYA22328.1: OxyC. predicted role: biosynthetic, additional; domains p450
- AYA22329.1: OxyB. predicted role: biosynthetic, additional; domains p450
- AYA22330.1: Ker1
- AYA22331.1: OxyA. predicted role: biosynthetic, additional; domains p450
- AYA22332.1: MbtH. predicted role: biosynthetic, additional
- AYA22333.1: KerD. predicted role: biosynthetic; domain order NRPS-COM_Nterm - Cglyc - AMP-binding - PCP - X - Thioesterase
- AYA22334.1: KerC. predicted role: biosynthetic; domain order NRPS-COM_Nterm - Cglyc - AMP-binding - PCP - Epimerization - TIGR01720 - Cglyc - AMP-binding - PCP - Epimerization - TIGR01720 - Cglyc - AMP-binding - PCP
- AYA22335.1: KerB. predicted role: biosynthetic; domain order NRPS-COM_Nterm - Cglyc - AMP-binding - PCP
- AYA22336.1: KerA. predicted role: biosynthetic; domain order AMP-binding - PCP - Cglyc - AMP-binding - PCP - Epimerization - TIGR01720
- AYA22337.1: Tri. predicted role: transport
- AYA22338.1: Pdh
- AYA22339.1: AjrR
- AYA22340.1: VanX. predicted role: resistance
- AYA22341.1: VanA. predicted role: biosynthetic, additional; domains Dala_Dala_lig_N, ATP-grasp_3, Dala_Dala_lig_C, ATP-grasp
- AYA22342.1: VanH. predicted role: biosynthetic, additional; domains 2-Hacid_dh_C
- AYA22343.1: Orf1. predicted role: biosynthetic, additional; domains PF00561, Abhydrolase_6
- AYA22344.1: Orf2. predicted role: regulatory

Assembly line
Modules named Unk have no recorded position, so they may be out of order or listed twice.
Module Unk01 on AYA22318.1 (NRPS type1): adenylation selecting tyrosine [Homology [PMID 30617293]]
Module Unk02 on AYA22333.1 (NRPS type1): adenylation selecting 3,5-dihydroxyphenylglycine [Structure-based inference [PMID 30617293]]
Module Unk03 on AYA22334.1 (NRPS type1): adenylation selecting 4-hydroxyphenylglycine [Structure-based inference [PMID 30617293]]
Module Unk04 on AYA22334.1 (NRPS type1): adenylation selecting 4-hydroxyphenylglycine [Structure-based inference [PMID 30617293]]
Module Unk05 on AYA22334.1 (NRPS type1): adenylation selecting R-beta-hydroxytyrosine [Structure-based inference [PMID 30617293]]
Module Unk06 on AYA22335.1 (NRPS type1): adenylation selecting phenylalanine [Structure-based inference [PMID 30617293]]
Module Unk07 on AYA22336.1 (NRPS type1): adenylation selecting 4-hydroxyphenylglycine [Structure-based inference [PMID 30617293]]
Module Unk08 on AYA22336.1 (NRPS type1): adenylation selecting R-beta-hydroxytyrosine [Structure-based inference [PMID 30617293]]

References: PMID 30617293

This cluster makes keratinimicin A, keratinimicin B, keratinimicin C, keratinimicin D (MIBiG BGC0001955).

Compounds
- keratinimicin A: C84H92Cl2N8O33, 1810.5144 Da; SMILES C[C@H]1[C@@H]([C@H]([C@H]([C@@H](O1)O[C@@H]2[C@H]([C@@H]([C@H](O[C@H]2OC3=C4C=C5C=C3OC6=C(C=C(C=C6)[C@H]([C@H]7C(=O)N[C@@H](C8=C(C(=CC(=C8)O)O[C@@H]9[C@H]([C@H]([C@@H]([C@H](O9)CO)O)O)O)C1=C(C=CC(=C1)[C@H](C(=O)N7)NC(=O)[C@@H]5NC(=O)[C@@H](NC(=O)[C@@H]([C@@H](C1=CC=C(O4)C=C1)O)NC(=O)[C@@H](C1=CC(=C(C=C1)O)Cl)N)CC1=CC=CC=C1)O)C(=O)O)O[C@H]1C[C@@H]([C@H]([C@@H](O1)C)OC)N)Cl)CO)O)O)O)O)O; database ids pubchem:134822039
- keratinimicin B: C78H83Cl2N9O26, 1631.4826 Da; SMILES C[C@H]1[C@@H]([C@H](C[C@@H](O1)O[C@@H]2[C@H]([C@@H]([C@H](O[C@H]2OC3=C4C=C5C=C3OC6=C(C=C(C=C6)[C@H]([C@H]7C(=O)N[C@@H](C8=C(C(=CC(=C8)O)O)C9=C(C=CC(=C9)[C@H](C(=O)N7)NC(=O)[C@@H]5NC(=O)[C@@H](NC(=O)[C@@H]([C@@H](C1=CC=C(O4)C=C1)O)NC(=O)[C@@H](C1=CC(=C(C=C1)O)Cl)N)CC1=CC=CC=C1)O)C(=O)O)O[C@H]1C[C@@H]([C@H]([C@@H](O1)C)OC)N)Cl)CO)O)O)N)O; database ids pubchem:134822036
- keratinimicin C: C84H89Cl2N7O34, 1809.4827 Da; SMILES C[C@H]1[C@@H]([C@H]([C@H]([C@@H](O1)O[C@@H]2[C@H]([C@@H]([C@H](O[C@H]2OC3=C4C=C5C=C3OC6=C(C=C(C=C6)[C@H]([C@H]7C(=O)N[C@@H](C8=C(C(=CC(=C8)O)O[C@@H]9[C@H]([C@H]([C@@H]([C@H](O9)CO)O)O)O)C1=C(C=CC(=C1)[C@H](C(=O)N7)NC(=O)[C@@H]5NC(=O)[C@@H](NC(=O)[C@@H]([C@@H](C1=CC=C(O4)C=C1)O)NC(=O)C(=O)C1=CC(=C(C=C1)O)Cl)CC1=CC=CC=C1)O)C(=O)O)O[C@H]1C[C@@H]([C@H]([C@@H](O1)C)OC)N)Cl)CO)O)O)O)O)O; database ids pubchem:134822033
- keratinimicin D: C84H90Cl2N8O32, 1792.5038 Da; SMILES C[C@H]1[C@@H]([C@H](C[C@@H](O1)O[C@@H]2[C@H]([C@@H]([C@H](O[C@H]2OC3=C4C=C5C=C3OC6=C(C=C(C=C6)[C@H]([C@H]7C(=O)N[C@@H](C8=C(C(=CC(=C8)O)O[C@@H]9[C@H]([C@H]([C@@H]([C@H](O9)CO)O)O)O)C1=C(C=CC(=C1)[C@H](C(=O)N7)NC(=O)[C@@H]5NC(=O)[C@@H](NC(=O)[C@@H]([C@@H](C1=CC=C(O4)C=C1)O)NC(=O)C(=O)C1=CC(=C(C=C1)O)Cl)CC1=CC=CC=C1)O)C(=O)O)O[C@H]1C[C@@H]([C@H]([C@@H](O1)C)OC)N)Cl)CO)O)O)N)O; database ids pubchem:134822032